acyl carrier protein BtrI
KEGG ortholog K13558
Symbol: btrI

[References]
* Kudo F et al. Extended sequence and functional analysis of the butirosin biosynthetic gene cluster in Bacillus circulans SANK 72073. J Antibiot (Tokyo) 58:373-9 (2005) doi:10.1038/ja.2005.47
* Kudo F and Eguchi T. Biosynthetic enzymes for the aminoglycosides butirosin and neomycin. Methods Enzymol 459:493-519 (2009) doi:10.1016/S0076-6879(09)04620-5
* Li Y et al. Biosynthesis of the unique amino acid side chain of butirosin: possible protective-group chemistry in an acyl carrier protein-mediated pathway. Chem Biol 12:665-75 (2005) doi:10.1016/j.chembiol.2005.04.010
